KCTD1
Organism: Homo sapiens

Complexes listed under this subunit:
KCTD1 x10 [PDB; PDB:6s4l, PDB:9foi, PDB:9fq1, PDB:5bxd, PDB:5bxb]